Pathway figure: FABP3 Deficiency Exacerbates Metabolic Derangement in Cardiac Hypertrophy and Heart Failure via PPARA Pathway
Paper: FABP3 Deficiency Exacerbates Metabolic Derangement in Cardiac Hypertrophy and Heart Failure via PPARα Pathway. Lingfang Zhuang, et al. Front Cardiovasc Med. 2021;8:722908. PMC8387950, F8
Possible Homo sapiens genes, matched automatically to the figure's text: FABP3, PPARD, ACACA, PPARA, GCK

Caption: Model of the FABP3-mediated PPARα pathway in cardiac metabolic reprogramming and progression of cardiac hypertrophy and heart failure. The schematic demonstrates that the FABP3-mediated PPARα pathway regulates cardiac metabolic reprogramming by directly interacting with PPARα, thereby stabilizing and inducing its transactivation, which triggers downstream Mlycd and Cpt1b gene expression, while suppressing Acaca and Gck gene expression. This results in increased FAO levels and mitochondrial ATP production, ultimately resulting in adaptive cardiac function. However, in mice lacking FABP3, the response of FABP3-mediated PPARα on FAO/Glycolysis balance is abolished, and leads to the degradation of PPARα, lower transcriptional activity on FAO genes accompanied by increased lipogenesis, and glycolysis gene expression, which contributes to the increase in the glycolysis rate, accumulation of toxic lipid species, and compromised mitochondrial ATP production, thereby aggravating the progression of cardiac hypertrophy and heart failure.
